Organisms with evidence: Linum, Linum perenne
Source: PlantCyc 17.0

Steps:
1. justicidin B + a reduced [NADPH-hemoprotein reductase] + dioxygen => diphyllin + an oxidized [NADPH-hemoprotein reductase] + H2O (EC 1.14.14)
   enzyme: justicidin B 7-hydroxylase [Linum perenne], encoded by JusB7H. Note: An enzyme was characterized from cell cultures of Linum perenne which accumulate the arylnaphthalene lignan justicidin B and glycosides of 7-hydroxyjusticidin B (diphyllin). This enzyme is called justicidin B 7-hydroxylase and it catalyzes the last step in the biosynthesis of diphyllin by introducing a hydroxyl group in position 7 of justicidin B. The hydroxylase activity was strongly inhibited by cytochrome c indicating the involvement of a cytochrome P450-dependent monooxygenase [PMID 17997463].

Genes (1): JusB7H

The pathway described above is: diphyllin biosynthesis

Identifier: PWY-6820
Pathway class: Lignan Biosynthesis
Linked pathways: justicidin B -> justicidin B biosynthesis
Expected taxonomic range: Viridiplantae
References: PMID 17997463, 16872135, 11988863

Summary:
The structural biopolymers lignins and lignans accomplish different tasks in plants, lignins are involved in structural support and lignans have been attributed to protection and defense as their primary physiological functions. Taken together lignins and lignans count for about 30% of carbon in vascular plants. Cell suspension cultures of Linum perenne accumulate the arylnaphthalene lignan diphyllin which is a glycoside of justicidin B, [PMID 16872135]. There is growing interest in lignans like justicidin B and diphyllin and their synthetic derivatives due to their application in cancer chemotherapy and other pharmacological effects [PMID 11809070]. diphyllin and its derivatives are putative remedies for topical chronic inflammatory disorders such as dermatitis and psoriasis. An acetylapioside derivative of diphyllin is a 5-lipoxygenase inhibitor [PMID 11988863]. The dihydroarylnaphthalenes are mostly concentrated in the aerial part of Linum plant. The enzyme justicidin B 7-hydroxylase was isolated and characterized. This enzyme catalyzes the last step in the biosynthesis of diphyllin by introducing a hydroxyl group in position 7 of justicidin B [PMID 17997463].
